Elymoclavine (cpd03615) in ModelSEED biochemistry

formula C16H19N2O, charge 1, mass 254.0; SMILES C[NH+]1CC(CO)=C[C@@H]2c3cccc4[nH]cc(c34)C[C@H]21; InChIKey DAVNRFCJMIONPO-UKRRQHHQSA-O

Synonyms: Dihydrolysergol; ergoline-8-methanol

KEGG C06068; MetaCyc CPD-12358

Formed in:
- H+ + Dimethylallyltryptophan => H2O + Elymoclavine (rxn03448)
- H+ + 4-(3-Methylbut-2-enyl)-L-tryptophan => H2O + Elymoclavine (rxn15512)
- Agroclavine => Elymoclavine (rxn21792)
- Dimethylallyltryptophan <=> Elymoclavine (rxn39482)
- NADPH + O2 + H+ + Agroclavine => H2O + NADP + Elymoclavine (rxn43183)
Consumed in:
- O2 + Elymoclavine => H2O + H+ + ergoline-8-carboxylic acid (rxn21777)
- NADPH + O2 + Elymoclavine => 2 H2O + NADP + elymoclavine aldehyde (rxn45863)